MNXR164335: reaction in the MetaNetX namespace

Reaction: a 2,3-dihydroxybenzoyl-[DhbB aryl-carrier protein] + O-(S-glycylpantetheine-4'-phosphoryl)-L-serine residue = a holo-[DhbB aryl-carrier protein] + H(+) + a 2,3-dihydroxybenzoyl-glycyl-[DhbF non-ribosomal peptide synthase]
Mass and charge balanced.
Compounds:
- a 2,3-dihydroxybenzoyl-[DhbB aryl-carrier protein] (MNXM1089651; metacycM:23-dihydroxybenzoyl-DhbB), C21H29N3O11PS*2, charge -1, SMILES [*]N[C@@H](COP(=O)([O-])OCC(C)(C)[C@@H](O)C(=O)NCCC(=O)NCCSC(=O)C1=C(O)C(O)=CC=C1)C([*])=O
- O-(S-glycylpantetheine-4'-phosphoryl)-L-serine residue (MNXM147978; chebi:144951), C16H29N4O9PS*2, charge 0, SMILES [*]N[C@@H](COP(=O)([O-])OCC(C)(C)[C@@H](O)C(=O)NCCC(=O)NCCSC(=O)C[NH3+])C([*])=O
- a holo-[DhbB aryl-carrier protein] (MNXM1089765; metacycM:Holo-DhbB), C14H25N3O8PS*2, charge -1, SMILES [*]N[C@@H](COP(=O)([O-])OCC(C)(C)[C@@H](O)C(=O)NCCC(=O)NCCS)C([*])=O
- H(+) (MNXM1; mnx:PROTON), H, charge 1, SMILES [H+]
- a 2,3-dihydroxybenzoyl-glycyl-[DhbF non-ribosomal peptide synthase] (MNXM743864; metacycM:DHB-glycyl-DhbF), C23H32N4O12PS*2, charge -1, SMILES [*]N[C@@H](COP(=O)([O-])OCC(C)(C)[C@@H](O)C(=O)NCCC(=O)NCCSC(=O)CNC(=O)C1=C(O)C(O)=CC=C1)C([*])=O
EC numbers: 2.3.1

The same reaction in each source database:
- MetaCyc RXN-19460: a 2,3-dihydroxybenzoyl-[DhbB aryl-carrier protein] + a glycyl-[DhbF non-ribosomal peptide synthase] => a 2,3-dihydroxybenzoyl-glycyl-[DhbF non-ribosomal peptide synthase] + a holo-[DhbB aryl-carrier protein] + H+
